1 reaction in ModelSEED biochemistry, ordered through shared intermediates.

1. rxn15317 | (S)-Propane-1,2-diol:NAD+ oxidoreductase | NAD + (S)-Propane-1,2-diol <=> NADH + H+ + L-Lactaldehyde | EC 1.1.1.77; dG'0 8.3 +/- 0.4 kcal/mol (eQuilibrator)

The MetaCyc pathway above is L-lactaldehyde degradation (anaerobic).
Classes: Lactaldehyde Degradation; Aldehyde Degradation; Degradation/Utilization/Assimilation
Contained in: superpathway of fucose and rhamnose degradation